# Sodium ascorbate (USP/INN)
KEGG drug D05853
Also called: Cevalin (TN)

## Properties
  Formula: C6H7O6. Na
  Exact mass: 198.0140
  Mol weight: 198.11

## Efficacy
  Antiscorbutic, Supplement (vitamin C)

## Classification
  Anatomical Therapeutic Chemical (ATC) classification > A ALIMENTARY TRACT AND METABOLISM > A11 VITAMINS > A11G ASCORBIC ACID (VITAMIN C), INCL. COMBINATIONS > A11GA Ascorbic acid (vitamin C), plain > A11GA01 Ascorbic acid (vit C)
  Anatomical Therapeutic Chemical (ATC) classification > G GENITO URINARY SYSTEM AND SEX HORMONES > G01 GYNECOLOGICAL ANTIINFECTIVES AND ANTISEPTICS > G01A ANTIINFECTIVES AND ANTISEPTICS, EXCL. COMBINATIONS WITH CORTICOSTEROIDS > G01AD Organic acids > G01AD03 Ascorbic acid
  Risk category of Japanese OTC drugs > Third-class OTC drugs > Inorganic and organic chemicals > Ascorbic acid

## Comment
  Component of Moviprep (TN)
  ATC code: A11GA01 G01AD03
  Chemical structure group: DG00126
  Product (DG00126): D00018<JP/US>
  Product (mixture): D11552<US>

## Cross-references
  CAS: 134-03-2
  PubChem: 47207514
  LigandBox: D05853
  NIKKAJI: J5.221C
